BioModels BIOMD0000000188: Proctor2008 - p53/Mdm2 circuit - p53 stabilisation by ATM

Organism: Homo sapiens
Publication: PMID 18706112
Annotated as: Reactome REACT_85, KEGG hsa04115, Reactome REACT_309, GO:0043516

Proctor2008 - p53/Mdm2 circuit - p53 stabilisation by ATM
This model is described in the article:
Explaining oscillations and variability in the p53-Mdm2 system.
Proctor CJ, Gray DA.
BMC Syst Biol 2008; 2: 75
Abstract:
BACKGROUND: In individual living cells p53 has been found to be expressed in a series of discrete pulses after DNA damage. Its negative regulator Mdm2 also demonstrates oscillatory behaviour. Attempts have been made recently to explain this behaviour by mathematical models but these have not addressed explicit molecular mechanisms. We describe two stochastic mechanistic models of the p53/Mdm2 circuit and show that sustained oscillations result directly from the key biological features, without assuming complicated mathematical functions or requiring more than one feedback loop. Each model examines a different mechanism for providing a negative feedback loop which results in p53 activation after DNA damage. The first model (ARF model) looks at the mechanism of p14ARF which sequesters Mdm2 and leads to stabilisation of p53. The second model (ATM model) examines the mechanism of ATM activation which leads to phosphorylation of both p53 and Mdm2 and increased degradation of Mdm2, which again results in p53 stabilisation. The models can readily be modified as further information becomes available, and linked to other models of cellular ageing. RESULTS: The ARF model is robust to changes in its parameters and predicts undamped oscillations after DNA damage so long as the signal persists. It also predicts that if there is a gradual accumulation of DNA damage, such as may occur in ageing, oscillations break out once a threshold level of damage is acquired. The ATM model requires an additional step for p53 synthesis for sustained oscillations to develop. The ATM model shows much more variability in the oscillatory behaviour and this variability is observed over a wide range of parameter values. This may account for the large variability seen in the experimental data which so far has examined ARF negative cells. CONCLUSION: The models predict more regular oscillations if ARF is present and suggest the need for further experiments in ARF positive cells to test these predictions. Our work illustrates the importance of systems biology approaches to understanding the complex role of p53 in both ageing and cancer.

Compartments: cell (size 1) GO:0005623

Species
- Mdm2: initial 5; UniProt Q00987 MDM2; Ensembl ENSG00000135679
- p53: initial 5; UniProt P04637 TP53; Ensembl ENSG00000141510
- Mdm2_p53: initial 95; UniProt P04637 TP53; UniProt Q00987 MDM2
- Mdm2_mRNA: initial 10; CHEBI:33699; KEGG C00046
- p53_mRNA: initial 10; CHEBI:33699; KEGG C00046
- ATMA: initial 0; UniProt Q13315 ATM
- ATMI: initial 200; UniProt Q13315 ATM
- p53_P: initial 0; UniProt P04637 TP53; Ensembl ENSG00000141510
- Mdm2_P: initial 0; Ensembl ENSG00000135679; UniProt Q00987 MDM2
- damDNA: initial 0; CHEBI:16991; GO:0006974
- Sink: initial 1; fixed
- Source: initial 1; fixed
- p53deg: initial 0; GO:0043161
- p53syn: initial 0; GO:0006412
- mdm2deg: initial 0; GO:0043161
- mdm2syn: initial 0; GO:0006412
- Mdm2mRNAdeg: initial 0; GO:0006402
- Mdm2mRNAsyn: initial 0; GO:0003700
- totp53: initial 0
- totMdm2: initial 0

Reactions
1. p53mRNASynthesis: Source => p53_mRNA
   rate = ksynp53mRNA * Source
   GO:0003700
2. p53mRNADegradation: p53_mRNA => Sink
   rate = kdegp53mRNA * p53_mRNA
   GO:0006402
3. Mdm2Synthesis: Mdm2_mRNA => Mdm2_mRNA + Mdm2 + mdm2syn
   rate = ksynMdm2 * Mdm2_mRNA
   GO:0006412
4. Mdm2mRNASynthesis1: p53 => p53 + Mdm2_mRNA + Mdm2mRNAsyn
   rate = ksynMdm2mRNA * p53
   GO:0003700
5. Mdm2mRNASynthesis2: p53_P => p53_P + Mdm2_mRNA + Mdm2mRNAsyn
   rate = ksynMdm2mRNA * p53_P
   GO:0003700
6. Mdm2mRNADegradation: Mdm2_mRNA => Sink + Mdm2mRNAdeg
   rate = kdegMdm2mRNA * Mdm2_mRNA
   GO:0006402
7. Mdm2Degradation: Mdm2 => Sink + mdm2deg
   rate = kdegMdm2 * Mdm2 * kproteff
   GO:0043161
8. p53Synthesis: p53_mRNA => p53 + p53_mRNA + p53syn
   rate = ksynp53 * p53_mRNA
   GO:0006412
9. p53Degradation: Mdm2_p53 => Mdm2 + p53deg
   rate = kdegp53 * Mdm2_p53 * kproteff
   GO:0043161
10. P53_Mdm2Binding: p53 + Mdm2 => Mdm2_p53
   rate = kbinMdm2p53 * p53 * Mdm2
   GO:0002039
11. P53_Mdm2Release: Mdm2_p53 => p53 + Mdm2
   rate = krelMdm2p53 * Mdm2_p53
   GO:0043624
12. DNAdamage: (nothing) => damDNA
   rate = kdam * IR
   GO:0006974
13. DNArepair: damDNA => Sink
   rate = krepair * damDNA
   GO:0006281
14. ATMactivation: damDNA + ATMI => damDNA + ATMA
   rate = kactATM * damDNA * ATMI
   GO:0006468
15. p53phoshorylation: p53 + ATMA => p53_P + ATMA
   rate = kphosp53 * p53 * ATMA
   GO:0006468
16. p53dephosorylation: p53_P => p53
   rate = kdephosp53 * p53_P
   GO:0006470
17. Mdm2phoshorylation: Mdm2 + ATMA => Mdm2_P + ATMA
   rate = kphosMdm2 * Mdm2 * ATMA
   GO:0006468
18. Mdm2dephosorylation: Mdm2_P => Mdm2
   rate = kdephosMdm2 * Mdm2_P
   GO:0006470
19. Mdm2Pdegradation: Mdm2_P => Sink + mdm2deg
   rate = kdegATMMdm2 * Mdm2_P
   GO:0043161
20. ATMInactivation: ATMA => ATMI
   rate = kinactATM * ATMA
   GO:0006470

Rules and equations
- totp53 = p53 + Mdm2_p53 + p53_P
- totMdm2 = Mdm2 + Mdm2_p53 + Mdm2_P

Parameters
IR = 0 dGy; ksynMdm2 = 0.000495 psec; kdegMdm2 = 0.000433 psec; ksynp53 = 0.006 psec; kdegp53 = 0.000825 psec; kbinMdm2p53 = 0.001155 pmolpsec; krelMdm2p53 = 1.155e-05 psec; ksynMdm2mRNA = 0.0001 psec; kdegMdm2mRNA = 0.0001 psec; kactATM = 0.0001 pmolpsec; kdegATMMdm2 = 0.0004 psec; kinactATM = 0.0005 psec
kphosp53 = 0.0005 pmolpsec; kdephosp53 = 0.5 psec; kphosMdm2 = 2 pmolpsec; kdephosMdm2 = 0.5 psec; kdam = 0.08 molepsecpdGy; krepair = 2e-05 psec; kproteff = 1; ksynp53mRNA = 0.001 psec; kdegp53mRNA = 0.0001 psec

Events
- stressCell: when time >= 3600, set IR = 25
- stopStress: when time >= 3660, set IR = 0